MNXR94865: Hydroxylation of 3-Decaprenyl-4-hydroxybenzoate (NADPH)

Reaction: H(+) + 4-hydroxy-3-(all-trans-decaprenyl)benzoate + O2 + NADPH = NADP(+) + 3,4-dihydroxy-5-(all-trans-decaprenyl)benzoate + H2O
Mass and charge balanced.
Compounds:
- H(+) (MNXM1; mnx:PROTON), H, charge 1, SMILES [H+]
- 4-hydroxy-3-(all-trans-decaprenyl)benzoate (MNXM733937; chebi:84503), C57H85O3, charge -1, SMILES CC(C)=CCC/C(C)=C/CC/C(C)=C/CC/C(C)=C/CC/C(C)=C/CC/C(C)=C/CC/C(C)=C/CC/C(C)=C/CC/C(C)=C/CC/C(C)=C/CC1=CC(C(=O)[O-])=CC=C1O
- O2 (MNXM735438; chebi:15379), O2, charge 0, SMILES O=O
- NADPH (MNXM738702; chebi:57783), C21H26N7O17P3, charge -4, SMILES NC(=O)C1=CN([C@@H]2O[C@H](COP(=O)([O-])OP(=O)([O-])OC[C@H]3O[C@@H](N4C=NC5=C4N=CN=C5N)[C@H](OP(=O)([O-])[O-])[C@@H]3O)[C@@H](O)[C@H]2O)C=CC1
- NADP(+) (MNXM5; chebi:58349), C21H25N7O17P3, charge -3, SMILES NC(=O)C1=CC=C[N+]([C@@H]2O[C@H](COP(=O)([O-])OP(=O)([O-])OC[C@H]3O[C@@H](N4C=NC5=C4N=CN=C5N)[C@H](OP(=O)([O-])[O-])[C@@H]3O)[C@@H](O)[C@H]2O)=C1
- 3,4-dihydroxy-5-(all-trans-decaprenyl)benzoate (MNXM737269; chebi:62793), C57H85O4, charge -1, SMILES CC(C)=CCC/C(C)=C/CC/C(C)=C/CC/C(C)=C/CC/C(C)=C/CC/C(C)=C/CC/C(C)=C/CC/C(C)=C/CC/C(C)=C/CC/C(C)=C/CC1=CC(C(=O)[O-])=CC(O)=C1O
- H2O (WATER; mnx:WATER), H2O, charge 0, SMILES [H]O[H]
EC numbers: 1.14.13.-; 1.14.13.M81

The same reaction in each source database:
- BiGG 3DPHBH2 (Hydroxylation of 3-Decaprenyl-4-hydroxybenzoate (NADPH)): H2O H2O + Nicotinamide adenine dinucleotide phosphate + 3-Decaprenyl-4,5-dihdydroxybenzoate = H+ + Nicotinamide adenine dinucleotide phosphate - reduced + O2 O2 + 3-Decaprenyl-4-hydroxybenzoate
- MetaCyc RXN-9279: 4-hydroxy-3-decaprenylbenzoate + dioxygen + NADPH + H+ => 3,4-dihydroxy-5-all-trans-decaprenylbenzoate + H2O + NADP+
- ModelSEED rxn25476 (RXN-9279.c): NADPH + O2 + H+ + 3-decaprenyl-4-hydroxybenzoate = H2O + NADP + 3,4-dihydroxy-5-all-trans-decaprenylbenzoate
